Large-branched-glucans (cpd27398) in ModelSEED biochemistry

Synonyms: a large-branched glucan

MetaCyc Large-branched-glucans

Formed in:
- H2O + Starch <=> Large-branched-glucans (rxn23742, EC 3.2.1.1)
Consumed in:
- H2O + Large-branched-glucans <=> Long-linear-glucans (rxn23743, EC 3.2.1.41)
- H2O + Large-branched-glucans <=> 2 Long-linear-glucans (rxn42173, EC 3.2.1.41)